Organism: Homo sapiens

Receptors in cell-cell communication lists:
- PTPRS (Receptor-type tyrosine-protein phosphatase S): listed by ICELLNET v2, NicheNet v2; Cell adhesion; PMID 32822567
- PTPRD (Receptor-type tyrosine-protein phosphatase delta): listed by ICELLNET v2; Cell adhesion; PMID 32822567
- PTPRF (Receptor-type tyrosine-protein phosphatase F): listed by ICELLNET v2; Cell adhesion; PMID 32822567

Ligand: LRFN1
Protein name: Leucine-rich repeat and fibronectin type III domain-containing protein 1